Resveratrol (part 4 of 38)
Homo sapiens, Comparative Toxicogenomics Database, MeSH D000077185

- ATG5 protein affects the reaction [Resveratrol inhibits the reaction [TNF protein results in increased expression of PTGS2 protein]] (PMID 24145604)
- ATG5 protein affects the reaction [[TNF protein co-treated with Resveratrol] results in increased expression of MAP1LC3B protein alternative form] (PMID 24145604)
- ATG5 protein affects the susceptibility to Resveratrol (PMID 23680031)
- ATG5 protein promotes the reaction [Resveratrol inhibits the reaction [Palmitic Acid results in increased expression of SREBF1 protein]] (PMID 25943029)
- Resveratrol inhibits the reaction [Particulate Matter results in increased expression of ATG5 mRNA] (PMID 29781141)
- Resveratrol inhibits the reaction [Particulate Matter results in increased expression of ATG5 protein] (PMID 29781141)
- Sirolimus inhibits the reaction [Resveratrol inhibits the reaction [Particulate Matter results in increased expression of ATG5 protein]] (PMID 29781141)
- [Plant Extracts co-treated with Resveratrol] results in decreased expression of ATG9B mRNA (PMID 23557933)
- [Plant Extracts co-treated with Resveratrol] results in increased expression of ATL2 mRNA (PMID 23557933)
- [Plant Extracts co-treated with Resveratrol] results in increased expression of ATL3 mRNA (PMID 23557933)
- 2-morpholin-4-yl-6-thianthren-1-yl-pyran-4-one inhibits the reaction [Bleomycin promotes the reaction [Resveratrol results in increased phosphorylation of ATM protein]] (PMID 24933654)
- 2-morpholin-4-yl-6-thianthren-1-yl-pyran-4-one inhibits the reaction [Hydrogen Peroxide promotes the reaction [Resveratrol results in increased phosphorylation of ATM protein]] (PMID 24933654)
- 2-morpholin-4-yl-6-thianthren-1-yl-pyran-4-one inhibits the reaction [Resveratrol promotes the reaction [Bleomycin results in increased phosphorylation of ATM protein]] (PMID 24933654)
- 2-morpholin-4-yl-6-thianthren-1-yl-pyran-4-one inhibits the reaction [Resveratrol promotes the reaction [Hydrogen Peroxide results in increased phosphorylation of ATM protein]] (PMID 24933654)
- 2-morpholin-4-yl-6-thianthren-1-yl-pyran-4-one inhibits the reaction [Resveratrol results in increased phosphorylation of ATM protein] (PMID 24933654)
- ATM mutant form inhibits the reaction [Resveratrol results in increased expression of MICA protein] (PMID 23445485)
- ATM mutant form inhibits the reaction [Resveratrol results in increased expression of ULBP2 protein] (PMID 23445485)
- Bleomycin promotes the reaction [Resveratrol results in increased phosphorylation of ATM protein] (PMID 24933654)
- Caffeine inhibits the reaction [Resveratrol results in increased activity of [ATM protein co-treated with ATR protein]] (PMID 15975956)
- Caffeine inhibits the reaction [[Resveratrol results in increased activity of [ATM protein co-treated with ATR protein]] results in increased activity of [CHEK1 protein co-treated with CHEK2 protein]] (PMID 15975956)
- Hydrogen Peroxide promotes the reaction [Resveratrol results in increased phosphorylation of ATM protein] (PMID 24933654)
- Resveratrol promotes the reaction [Bleomycin results in increased phosphorylation of ATM protein] (PMID 24933654)
- Resveratrol promotes the reaction [Hydrogen Peroxide results in increased phosphorylation of ATM protein] (PMID 24933654)
- Resveratrol results in increased activity of [ATM protein co-treated with ATR protein] (PMID 15975956)
- [Resveratrol results in increased activity of [ATM protein co-treated with ATR protein]] results in increased activity of [CHEK1 protein co-treated with CHEK2 protein] (PMID 15975956)
- [Resveratrol results in increased activity of [ATM protein co-treated with ATR protein]] which results in increased phosphorylation of H2AX protein (PMID 15975956)
- [Temozolomide co-treated with Resveratrol] results in increased phosphorylation of ATM protein (PMID 23522185)
- [Coumestrol co-treated with Resveratrol] results in decreased expression of ATOSA mRNA (PMID 19167446)
- [Plant Extracts co-treated with Resveratrol] results in decreased expression of ATP11AUN mRNA (PMID 23557933)
- [Plant Extracts co-treated with Resveratrol] results in increased expression of ATP13A3 mRNA (PMID 23557933)
- [Plant Extracts co-treated with Resveratrol] results in decreased expression of ATP1B2 mRNA (PMID 23557933)
- [Plant Extracts co-treated with Resveratrol] results in increased expression of ATP2A2 mRNA (PMID 23557933)
- [Coumestrol co-treated with Resveratrol] results in decreased expression of ATP2A3 mRNA (PMID 19167446)
- [Plant Extracts co-treated with Resveratrol] results in increased expression of ATP2B1 mRNA (PMID 23557933)
- [Plant Extracts co-treated with Resveratrol] results in decreased expression of ATP4B mRNA (PMID 23557933)
- [Plant Extracts co-treated with Resveratrol] results in increased expression of ATP5F1A mRNA (PMID 23557933)
- [Plant Extracts co-treated with Resveratrol] results in increased expression of ATP5F1C mRNA (PMID 23557933)
- [Coumestrol co-treated with Resveratrol] results in increased expression of ATP5MC1 mRNA (PMID 19167446)
- [Plant Extracts co-treated with Resveratrol] results in decreased expression of ATP5MG mRNA (PMID 23557933)
- [Plant Extracts co-treated with Resveratrol] results in decreased expression of ATP6V0A4 mRNA (PMID 23557933)
- [Plant Extracts co-treated with Resveratrol] results in decreased expression of ATP6V0CP1 mRNA (PMID 23557933)
- [Plant Extracts co-treated with Resveratrol] results in decreased expression of ATP6V0E2 mRNA (PMID 23557933)
- [Plant Extracts co-treated with Resveratrol] results in increased expression of ATP6V1A mRNA (PMID 23557933)
- [Plant Extracts co-treated with Resveratrol] results in decreased expression of ATP6V1B1 mRNA (PMID 23557933)
- [Plant Extracts co-treated with Resveratrol] results in increased expression of ATP6V1B2 mRNA (PMID 23557933)
- [Plant Extracts co-treated with Resveratrol] results in increased expression of ATP6V1C1 mRNA (PMID 23557933)
- [Plant Extracts co-treated with Resveratrol] results in increased expression of ATP6V1D mRNA (PMID 23557933)
- [Plant Extracts co-treated with Resveratrol] results in increased expression of ATP6V1H mRNA (PMID 23557933)
- [Plant Extracts co-treated with Resveratrol] results in increased expression of ATP7A mRNA (PMID 23557933)
- [Plant Extracts co-treated with Resveratrol] results in decreased expression of ATP8B1 mRNA (PMID 23557933)
- [Coumestrol co-treated with Resveratrol] results in decreased expression of ATP8B2 mRNA (PMID 19167446)
- [Plant Extracts co-treated with Resveratrol] results in increased expression of ATR mRNA (PMID 23557933)
- [Plant Extracts co-treated with Resveratrol] results in increased expression of ATRX mRNA (PMID 23557933)
- [Plant Extracts co-treated with Resveratrol] results in decreased expression of ATXN2L mRNA (PMID 23557933)
- [Plant Extracts co-treated with Resveratrol] results in increased expression of ATXN3 mRNA (PMID 23557933)
- [Resveratrol binds to and results in increased activity of SIRT1 protein] which results in decreased activity of ATXN3 protein mutant form (PMID 17885668)
- [Plant Extracts co-treated with Resveratrol] results in decreased expression of ATXN7L2 mRNA (PMID 23557933)
- [Plant Extracts co-treated with Resveratrol] results in increased expression of ATXN7L3 mRNA (PMID 23557933)
- [Coumestrol co-treated with Resveratrol] results in increased expression of AURKA mRNA (PMID 19167446)
- [Coumestrol co-treated with Resveratrol] results in increased expression of AURKB mRNA (PMID 19167446)
- [Plant Extracts co-treated with Resveratrol] results in decreased expression of AURKC mRNA (PMID 23557933)
- [Coumestrol co-treated with Resveratrol] results in decreased expression of AUTS2 mRNA (PMID 19167446)
- [Plant Extracts co-treated with Resveratrol] results in increased expression of AVL9 mRNA (PMID 23557933)
- [Plant Extracts co-treated with Resveratrol] results in decreased expression of AVPR2 mRNA (PMID 23557933)
- [Plant Extracts co-treated with Resveratrol] results in increased expression of AZIN1 mRNA (PMID 23557933)
- Resveratrol inhibits the reaction [Metribolone results in increased expression of B2M mRNA] (PMID 18586690)
- [Plant Extracts co-treated with Resveratrol] results in increased expression of B3GALNT2 mRNA (PMID 23557933)
- [Plant Extracts co-treated with Resveratrol] results in decreased expression of B3GNT3 mRNA (PMID 23557933)
- [Plant Extracts co-treated with Resveratrol] results in decreased expression of B3GNT4 mRNA (PMID 23557933)
- [Coumestrol co-treated with Resveratrol] results in decreased expression of B3GNT5 mRNA (PMID 19167446)
- [Plant Extracts co-treated with Resveratrol] results in decreased expression of B3GNT8 mRNA (PMID 23557933)
- [Plant Extracts co-treated with Resveratrol] results in decreased expression of B4GALNT4 mRNA (PMID 23557933)
- [Plant Extracts co-treated with Resveratrol] results in decreased expression of B4GALT2 mRNA (PMID 23557933)
- [Plant Extracts co-treated with Resveratrol] results in decreased expression of B4GALT7 mRNA (PMID 23557933)
- [Plant Extracts co-treated with Resveratrol] results in increased expression of B4GALT7 mRNA (PMID 23557933)
- [nano-diamino-tetrac co-treated with Resveratrol] inhibits the reaction [Thyroxine results in decreased expression of BAD mRNA] (PMID 31883986)
- [Plant Extracts co-treated with Resveratrol] results in decreased expression of BAD mRNA (PMID 23557933)
- Resveratrol inhibits the reaction [Thyroxine results in decreased expression of BAD mRNA] (PMID 31883986)
- Thyroxine inhibits the reaction [Resveratrol results in increased expression of BAD mRNA] (PMID 31336132)
- [Coumestrol co-treated with Resveratrol] results in increased expression of BAG2 mRNA (PMID 19167446)
- [Plant Extracts co-treated with Resveratrol] results in increased expression of BAG5 mRNA (PMID 23557933)
- BAK1 protein results in increased susceptibility to Resveratrol (PMID 16550006, 22245142)
- BCL2L11 protein promotes the reaction [Resveratrol results in increased activity of BAK1 protein] (PMID 22245142)
- [benzyloxycarbonyl-isoleucyl-glutamyl-threonyl-aspartic acid fluoromethyl ketone results in decreased activity of CASP8 protein] inhibits the reaction [Resveratrol results in increased localization of BAK1 protein] (PMID 12902349)
- CASP2 protein affects the reaction [Resveratrol affects the folding of BAK1 protein] (PMID 16617056)
- Resveratrol results in increased expression of and results in increased localization of BAK1 protein (PMID 12902349)
- [Plant Extracts co-treated with Resveratrol] results in decreased expression of BANF2 mRNA (PMID 23557933)
- [Coumestrol co-treated with Resveratrol] results in increased expression of BARD1 mRNA (PMID 19167446)
- [Plant Extracts co-treated with Resveratrol] results in decreased expression of BARHL2 mRNA (PMID 23557933)
- [Plant Extracts co-treated with Resveratrol] results in decreased expression of BARX2 mRNA (PMID 23557933)
- Acetylcysteine inhibits the reaction [Resveratrol promotes the reaction [Arsenic Trioxide results in increased expression of BAX protein]] (PMID 26772155)
- [allyl sulfide co-treated with Resveratrol] results in increased expression of BAX mRNA (PMID 18512326)
- BAX protein promotes the reaction [Resveratrol promotes the reaction [CASP6 protein results in increased cleavage of LMNA protein]] (PMID 16518869)
- BAX protein results in increased susceptibility to Resveratrol (PMID 16518869, 16550006)
- benzyloxycarbonyl-isoleucyl-glutamyl-threonyl-aspartic acid fluoromethyl ketone analog inhibits the reaction [Resveratrol results in increased localization of BAX protein] (PMID 12902349)
- [benzyloxycarbonyl-isoleucyl-glutamyl-threonyl-aspartic acid fluoromethyl ketone results in decreased activity of CASP8 protein] inhibits the reaction [Resveratrol results in increased localization of BAX protein] (PMID 12902349)
- CASP2 protein affects the reaction [Resveratrol affects the folding of BAX protein] (PMID 16617056)
- CTSD protein affects the reaction [Resveratrol promotes the reaction [BAX protein binds to BAX protein]] (PMID 17116725)
- [Doxorubicin co-treated with Resveratrol] results in increased expression of BAX mRNA (PMID 26969377)
- [Doxorubicin co-treated with Resveratrol] results in increased expression of BAX protein (PMID 26969377)
- MRK 003 affects the reaction [Resveratrol results in increased expression of BAX] (PMID 21743969)
- [Plant Extracts co-treated with Resveratrol] results in decreased expression of BAX mRNA (PMID 23557933)
- [Raloxifene Hydrochloride co-treated with Resveratrol] results in increased expression of BAX mRNA (PMID 29705353)
- [Resveratrol co-treated with TNFSF10 protein] results in increased activity of BAX protein (PMID 20097879)
- Resveratrol inhibits the reaction [cudraflavone B results in increased expression of BAX protein] (PMID 23881456)
- Resveratrol inhibits the reaction [Ethanol results in increased expression of BAX protein] (PMID 24224909)
- Resveratrol inhibits the reaction [GBA1 protein mutant form results in increased expression of BAX protein] (PMID 26027833)
- Resveratrol inhibits the reaction [Glucose results in increased expression of BAX protein] (PMID 24218232)
- Resveratrol inhibits the reaction [MFGE8 protein results in increased expression of BAX protein] (PMID 21505870)
- Resveratrol inhibits the reaction [[nickel chloride results in increased abundance of Nickel] which results in increased expression of BAX protein] (PMID 31943712)
- Resveratrol inhibits the reaction [Rotenone results in increased expression of BAX mRNA] (PMID 25991017)
- Resveratrol inhibits the reaction [Rotenone results in increased expression of BAX protein] (PMID 25991017)
- Resveratrol promotes the reaction [Arsenic Trioxide results in increased expression of BAX protein] (PMID 26772155)
- Resveratrol promotes the reaction [BAX protein binds to BAX protein] (PMID 17116725)
- [Resveratrol results in decreased expression of MTA1 protein] which results in increased expression of BAX protein (PMID 19810103)
- [Resveratrol results in increased acetylation of and results in increased activity of TP53 protein] promotes the reaction [TP53 protein binds to BAX promoter] (PMID 19810103)
- Resveratrol results in increased expression of and affects the localization of BAX protein (PMID 17116725, 17636462)
- Resveratrol results in increased expression of and results in increased localization of BAX protein (PMID 12902349)
- [Resveratrol results in increased phosphorylation of TP53 protein] which results in increased expression of BAX protein (PMID 18222423)
- SB 203580 promotes the reaction [Resveratrol results in increased activity of BAX protein] (PMID 22644961)
- TP53 affects the reaction [Resveratrol results in increased expression of BAX protein] (PMID 19846903)
- [Plant Extracts co-treated with Resveratrol] results in increased expression of BAZ2B mRNA (PMID 23557933)
- Erlotinib Hydrochloride promotes the reaction [Resveratrol results in increased expression of BBC3 protein] (PMID 25895606)
- [Plant Extracts co-treated with Resveratrol] results in decreased expression of BBC3 mRNA (PMID 23557933)
- Resveratrol promotes the reaction [Erlotinib Hydrochloride results in increased expression of BBC3 protein] (PMID 25895606)
- [Plant Extracts co-treated with Resveratrol] results in decreased expression of BBOX1 mRNA (PMID 23557933)
- [Coumestrol co-treated with Resveratrol] results in decreased expression of BBS1 mRNA (PMID 19167446)
- [Lipopolysaccharides co-treated with Resveratrol] results in increased expression of BBS2 mRNA (PMID 26667767)
- [Plant Extracts co-treated with Resveratrol] results in increased expression of BBS2 mRNA (PMID 23557933)
- [Plant Extracts co-treated with Resveratrol] results in increased expression of BBS4 mRNA (PMID 23557933)
- [Plant Extracts co-treated with Resveratrol] results in decreased expression of BCAM mRNA (PMID 23557933)
- [Plant Extracts co-treated with Resveratrol] results in decreased expression of BCAN mRNA (PMID 23557933)
- [Coumestrol co-treated with Resveratrol] results in decreased expression of BCAR3 mRNA (PMID 19167446)
- [Coumestrol co-treated with Resveratrol] results in decreased expression of BCAS3 mRNA (PMID 19167446)
- [Plant Extracts co-treated with Resveratrol] results in increased expression of BCCIP mRNA (PMID 23557933)
- [Plant Extracts co-treated with Resveratrol] results in increased expression of BCKDHB mRNA (PMID 23557933)
- Resveratrol inhibits the reaction [Oxygen deficiency results in increased expression of BCL10 mRNA] (PMID 23452621)
- Acetylcysteine inhibits the reaction [Arsenic Trioxide promotes the reaction [Resveratrol results in decreased expression of BCL2 protein]] (PMID 26772155)
- Acetylcysteine inhibits the reaction [Resveratrol promotes the reaction [Arsenic Trioxide results in decreased expression of BCL2 protein]] (PMID 26772155)
- Acetylcysteine inhibits the reaction [Resveratrol results in decreased expression of BCL2 protein] (PMID 26772155)
- [allyl sulfide co-treated with Resveratrol] results in decreased expression of BCL2 mRNA (PMID 18512326)
- Arsenic Trioxide promotes the reaction [Resveratrol results in decreased expression of BCL2 protein] (PMID 26772155)
- BCL2 protein inhibits the reaction [Resveratrol affects the localization of CYCS protein] (PMID 11577002)
- BCL2 protein inhibits the reaction [Resveratrol promotes the reaction [[CASP3 protein results in increased cleavage of aspartyl-glutamyl-valyl-aspartyl-p-nitroanilide] which results in increased chemical synthesis of 4-nitroaniline]] (PMID 11577002)
- BCL2 protein inhibits the reaction [Resveratrol promotes the reaction [PML protein binds to CREBBP protein]] (PMID 19631782)
- BCL2 protein inhibits the reaction [Resveratrol promotes the reaction [PML protein binds to DAXX protein]] (PMID 19631782)
- BCL2 protein inhibits the reaction [Resveratrol promotes the reaction [PML protein binds to SP100 protein]] (PMID 19631782)
- BCL2 protein inhibits the reaction [Resveratrol promotes the reaction [PML protein binds to SUMO1 protein]] (PMID 19631782)
- BCL2 protein inhibits the reaction [Resveratrol promotes the reaction [PML protein binds to TP53 protein]] (PMID 19631782)
- BCL2 protein inhibits the reaction [Resveratrol results in decreased expression of BIRC2 protein] (PMID 11577002)
- BCL2 protein inhibits the reaction [Resveratrol results in decreased expression of BIRC3 protein] (PMID 11577002)
- BCL2 protein inhibits the reaction [Resveratrol results in decreased expression of CASP3 protein] (PMID 11577002)
- BCL2 protein inhibits the reaction [Resveratrol results in increased activity of CASP3 protein] (PMID 11577002)
- BCL2 protein inhibits the reaction [Resveratrol results in increased cleavage of and results in increased activity of CASP3 protein] (PMID 19631782)
- BCL2 protein inhibits the reaction [Resveratrol results in increased cleavage of PARP1 protein] (PMID 19631782)
- BCL2 protein inhibits the reaction [Resveratrol results in increased cleavage of PLCG1 protein] (PMID 11577002)
- BCL2 protein inhibits the reaction [Resveratrol results in increased degradation of PLCG1 protein] (PMID 11577002)
- BCL2 protein results in decreased susceptibility to Resveratrol (PMID 11577002, 19631782)
- [Benzo(a)pyrene co-treated with Resveratrol] results in decreased expression of BCL2 mRNA (PMID 24289642)
- chelerythrine inhibits the reaction [Resveratrol affects the expression of BCL2 protein] (PMID 31151226)
- diphenyleneiodonium inhibits the reaction [Resveratrol affects the expression of BCL2 protein] (PMID 31151226)
- [Doxorubicin co-treated with Resveratrol] results in decreased expression of BCL2 mRNA (PMID 26969377)
- [Doxorubicin co-treated with Resveratrol] results in decreased expression of BCL2 protein (PMID 26969377)
- MIR21 mRNA inhibits the reaction [Resveratrol results in decreased expression of BCL2 protein] (PMID 23359184, 24535223)
- NQO2 protein promotes the reaction [Resveratrol results in decreased expression of BCL2 protein] (PMID 19661309)
- pyrrolidine dithiocarbamic acid inhibits the reaction [Resveratrol results in increased expression of BCL2 mRNA] (PMID 21161674)
- [Resveratrol co-treated with beta-1,3-glucan] results in increased expression of BCL2 mRNA (PMID 17690738)
- [Resveratrol co-treated with Glucose] results in increased expression of BCL2 protein (PMID 24218232)
- [Resveratrol co-treated with Raloxifene Hydrochloride] results in decreased expression of BCL2 mRNA (PMID 29705353)
- Resveratrol inhibits the reaction [[Arachidonic Acid co-treated with Iron] results in decreased expression of BCL2 protein] (PMID 19620254)
- Resveratrol inhibits the reaction [cudraflavone B results in decreased expression of BCL2 protein] (PMID 23881456)
- Resveratrol inhibits the reaction [Dopamine results in decreased expression of BCL2 protein] (PMID 17603292)
- Resveratrol inhibits the reaction [MIR21 mRNA results in increased expression of BCL2 protein] (PMID 23359184)
- Resveratrol inhibits the reaction [[Oxygen co-treated with Oxygen deficiency] results in decreased expression of BCL2 protein] (PMID 25472572)
- Resveratrol inhibits the reaction [Oxygen deficiency results in increased expression of BCL2 mRNA] (PMID 23452621)
- Resveratrol inhibits the reaction [Paclitaxel results in increased phosphorylation of BCL2 protein] (PMID 12510025)
- Resveratrol inhibits the reaction [Rotenone results in decreased expression of BCL2 mRNA] (PMID 25991017)
- Resveratrol inhibits the reaction [Rotenone results in decreased expression of BCL2 protein] (PMID 25991017)
- Resveratrol promotes the reaction [Arsenic Trioxide results in decreased expression of BCL2 protein] (PMID 26772155)
- Resveratrol promotes the reaction [Sorafenib results in decreased expression of BCL2 protein] (PMID 26911335)
- Resveratrol promotes the reaction [Temozolomide results in decreased expression of BCL2 protein] (PMID 22530672)
- [Resveratrol results in decreased expression of MTA1 protein] which results in decreased expression of BCL2 protein (PMID 19810103)
- Vorinostat inhibits the reaction [BCL2 protein inhibits the reaction [Resveratrol results in increased cleavage of and results in increased activity of CASP3 protein]] (PMID 19631782)
- Vorinostat inhibits the reaction [BCL2 protein inhibits the reaction [Resveratrol results in increased cleavage of PARP1 protein]] (PMID 19631782)
- Vorinostat inhibits the reaction [BCL2 protein results in decreased susceptibility to Resveratrol] (PMID 19631782)
- BCL2L1 protein affects the reaction [[Clofarabine co-treated with Resveratrol] results in increased activity of CASP3 protein] (PMID 25408576)
- BCL2L1 protein affects the reaction [[Clofarabine co-treated with Resveratrol] results in increased activity of CASP7 protein] (PMID 25408576)
- BCL2L1 protein results in decreased susceptibility to Resveratrol (PMID 19561642)
- [Clofarabine co-treated with Resveratrol] inhibits the reaction [BCL2L1 mutant form results in increased expression of MCL1 protein] (PMID 25408576)
- [Clofarabine co-treated with Resveratrol] promotes the reaction [BCL2L1 mutant form results in increased activity of CASP3 protein] (PMID 25408576)
- [Clofarabine co-treated with Resveratrol] promotes the reaction [BCL2L1 mutant form results in increased activity of CASP7 protein] (PMID 25408576)
- [Clofarabine co-treated with Resveratrol] promotes the reaction [BCL2L1 mutant form results in increased cleavage of CASP3 protein] (PMID 25408576)
- Resveratrol inhibits the reaction [[Arachidonic Acid co-treated with Iron] results in decreased expression of BCL2L1 protein] (PMID 19620254)
- Resveratrol inhibits the reaction [[[[Hyaluronic Acid binds to CD44 protein] which results in increased expression of and results in increased activity of EP300 protein] which results in increased acetylation of and results in increased activity of CTNNB1 protein] which results in increased expression of BCL2L1 mRNA] (PMID 19047049)
- Resveratrol inhibits the reaction [[[[Hyaluronic Acid binds to CD44 protein] which results in increased expression of and results in increased activity of EP300 protein] which results in increased acetylation of and results in increased activity of CTNNB1 protein] which results in increased expression of BCL2L1 protein] (PMID 19047049)
- Resveratrol inhibits the reaction [[[[Hyaluronic Acid binds to CD44 protein] which results in increased expression of and results in increased activity of EP300 protein] which results in increased acetylation of and results in increased activity of RELA protein] which results in increased expression of BCL2L1 mRNA] (PMID 19047049)
- Resveratrol inhibits the reaction [[[[Hyaluronic Acid binds to CD44 protein] which results in increased expression of and results in increased activity of EP300 protein] which results in increased acetylation of and results in increased activity of RELA protein] which results in increased expression of BCL2L1 protein] (PMID 19047049)
- Resveratrol inhibits the reaction [Oxygen deficiency results in increased expression of BCL2L1 mRNA] (PMID 23452621)
- Resveratrol inhibits the reaction [STAT3 protein results in increased expression of BCL2L1 protein] (PMID 16546976)
- Resveratrol promotes the reaction [Sorafenib results in decreased expression of BCL2L1 protein] (PMID 26911335)
- BCL2L11 protein results in increased susceptibility to Resveratrol (PMID 22245142)
- FOXO1 protein affects the reaction [Resveratrol results in increased expression of BCL2L11 protein alternative form] (PMID 21179458)
- FOXO3 protein affects the reaction [Resveratrol results in increased expression of BCL2L11 protein alternative form] (PMID 21179458)
- FOXO4 protein affects the reaction [Resveratrol results in increased expression of BCL2L11 protein alternative form] (PMID 21179458)
- Resveratrol inhibits the reaction [[Oxygen co-treated with Oxygen deficiency] results in increased expression of BCL2L11 protein] (PMID 25472572)
- Resveratrol promotes the reaction [2-(4-morpholinyl)-8-phenyl-4H-1-benzopyran-4-one results in increased expression of BCL2L11 protein alternative form] (PMID 21179458)
- [Coumestrol co-treated with Resveratrol] results in increased expression of BCL2L12 mRNA (PMID 19167446)
- [Plant Extracts co-treated with Resveratrol] results in increased expression of BCL2L13 mRNA (PMID 23557933)
- Resveratrol inhibits the reaction [[Oxygen deficiency co-treated with Oxygen] results in decreased expression of BCL2L2 protein] (PMID 24557422)
- [Coumestrol co-treated with Resveratrol] results in decreased expression of BCL3 mRNA (PMID 19167446)
- Resveratrol inhibits the reaction [Oxygen deficiency results in increased expression of BCL3 mRNA] (PMID 23452621)
- [Plant Extracts co-treated with Resveratrol] results in decreased expression of BCL6B mRNA (PMID 23557933)
- [Plant Extracts co-treated with Resveratrol] results in decreased expression of BCL9L mRNA (PMID 23557933)
- [Plant Extracts co-treated with Resveratrol] results in increased expression of BCLAF3 mRNA (PMID 23557933)
- [Plant Extracts co-treated with Resveratrol] results in decreased expression of BDKRB2 mRNA (PMID 23557933)
- [Plant Extracts co-treated with Resveratrol] results in increased expression of BDP1 mRNA (PMID 23557933)
- [Plant Extracts co-treated with Resveratrol] results in decreased expression of BEAN1 mRNA (PMID 23557933)
- BECN1 protein affects the reaction [Resveratrol affects the metabolism of MAP1LC3B protein] (PMID 23680031)
- BECN1 protein affects the reaction [Resveratrol inhibits the reaction [Rotenone results in increased cleavage of PARP1 protein]] (PMID 21778691)
- BECN1 protein affects the reaction [Resveratrol inhibits the reaction [TNF protein results in increased expression of ICAM1 protein]] (PMID 24145604)
- BECN1 protein affects the reaction [Resveratrol inhibits the reaction [TNF protein results in increased expression of MMP9 protein]] (PMID 24145604)
- BECN1 protein affects the reaction [Resveratrol inhibits the reaction [TNF protein results in increased expression of PTGS2 protein]] (PMID 24145604)
- BECN1 protein affects the reaction [Resveratrol results in increased degradation of SNCA protein] (PMID 21778691)
- BECN1 protein affects the reaction [[TNF protein co-treated with Resveratrol] results in increased expression of MAP1LC3B protein alternative form] (PMID 24145604)
- BECN1 protein affects the susceptibility to Resveratrol (PMID 23680031)
- BECN1 protein promotes the reaction [Resveratrol inhibits the reaction [Palmitic Acid results in increased expression of SREBF1 protein]] (PMID 25943029)
- [Doxorubicin co-treated with Resveratrol] results in decreased expression of BECN1 protein (PMID 26969377)
- Resveratrol promotes the reaction [TP53 protein binds to BECN1 protein] (PMID 23088850)
- [Plant Extracts co-treated with Resveratrol] results in decreased expression of BEND3 mRNA (PMID 23557933)
- [Plant Extracts co-treated with Resveratrol] results in decreased expression of BEST4 mRNA (PMID 23557933)
- 2-(2-amino-3-methoxyphenyl)-4H-1-benzopyran-4-one inhibits the reaction [Resveratrol results in increased expression of BGLAP mRNA] (PMID 17689939)
- [Calcitriol co-treated with Resveratrol] results in increased expression of BGLAP mRNA (PMID 16267019)
- Fulvestrant inhibits the reaction [Resveratrol results in increased expression of BGLAP mRNA] (PMID 17689939)
- [Plant Extracts co-treated with Resveratrol] results in decreased expression of BGN mRNA (PMID 23557933)
- [Plant Extracts co-treated with Resveratrol] results in decreased expression of BHLHE23 mRNA (PMID 23557933)
- [Coumestrol co-treated with Resveratrol] results in decreased expression of BHLHE40 mRNA (PMID 19167446)
- [Plant Extracts co-treated with Resveratrol] results in increased expression of BICD2 mRNA (PMID 23557933)
- [Plant Extracts co-treated with Resveratrol] results in decreased expression of BICRA mRNA (PMID 23557933)
